Organism: Synechococcus sp. (strain RCC307)

Sub-pathway: (S)-tetrahydrodipicolinate from L-aspartate
Step 3 of 4: 4-hydroxy-tetrahydrodipicolinate synthase, gene dapA (SynRCC307_0069), UniProt A5GQ13, EC 4.3.3.7
  L-aspartate 4-semialdehyde + pyruvate = (2S,4S)-4-hydroxy-2,3,4,5-tetrahydrodipicolinate + H2O + H(+) [RHEA:34171]
  Location: Cytoplasm
  Evidence for the pathway: by sequence model
Step 4 of 4: 4-hydroxy-tetrahydrodipicolinate reductase, gene dapB (SynRCC307_0971), UniProt A5GSL5, EC 1.17.1.8
  (S)-2,3,4,5-tetrahydrodipicolinate + NAD(+) + H2O = (2S,4S)-4-hydroxy-2,3,4,5-tetrahydrodipicolinate + NADH + H(+) [RHEA:35323]
  (S)-2,3,4,5-tetrahydrodipicolinate + NADP(+) + H2O = (2S,4S)-4-hydroxy-2,3,4,5-tetrahydrodipicolinate + NADPH + H(+) [RHEA:35331]
  Location: Cytoplasm
  Function: Catalyzes the conversion of 4-hydroxy-tetrahydrodipicolinate (HTPA) to tetrahydrodipicolinate.
  Evidence for the pathway: by sequence model

Sub-pathway: LL-2,6-diaminopimelate from (S)-tetrahydrodipicolinate (aminotransferase route)
Step 1 of 1: LL-diaminopimelate aminotransferase, gene dapL (SynRCC307_2179), UniProt A5GW23, EC 2.6.1.83
  (2S,6S)-2,6-diaminopimelate + 2-oxoglutarate = (S)-2,3,4,5-tetrahydrodipicolinate + L-glutamate + H2O + H(+) [RHEA:23988]
  Cofactors: pyridoxal 5'-phosphate
  Evidence for the pathway: by sequence model

Pathway: L-lysine biosynthesis via DAP pathway (amino-acid biosynthesis) in Synechococcus sp. (strain RCC307).
